(S)-eriodictyol + 2-oxoglutarate + O2 = (2R,3R)-dihydroquercetin + succinate + CO2
Rhea reaction RHEA:61088

Left side:
- (S)-eriodictyol [eriodictyol]: CHEBI:28412; formula C15H12O6, charge 0; SMILES O=C1C[C@@H](c2ccc(O)c(O)c2)Oc2cc(O)cc(O)c21
- 2-oxoglutarate [2-oxoglutarate(2−)]: CHEBI:16810; formula C5H4O5, charge -2; SMILES O=C([O-])CCC(=O)C(=O)[O-]
- O2 [dioxygen]: CHEBI:15379; formula O2, charge 0; SMILES O=O
Right side:
- (2R,3R)-dihydroquercetin [(+)-taxifolin]: CHEBI:17948; formula C15H12O7, charge 0; SMILES O=C1c2c(O)cc(O)cc2O[C@H](c2ccc(O)c(O)c2)[C@H]1O
- succinate [succinate(2−)]: CHEBI:30031; formula C4H4O4, charge -2; SMILES O=C([O-])CCC(=O)[O-]
- CO2 [carbon dioxide]: CHEBI:16526; formula CO2, charge 0; SMILES O=C=O
Reaction SMILES (left to right): O=C1C[C@@H](C2=CC=C(O)C(O)=C2)OC2=CC(O)=CC(O)=C12.O=C([O-])CCC(=O)C(=O)[O-].O=O>>O=C1C2=C(/C=C(O)\C=C/2O)O[C@H](C2=CC=C(O)C(O)=C2)[C@H]1O.O=C([O-])CCC(=O)[O-].O=C=O
Status: approved, chemically balanced.
Gene Ontology function: GO:0045486 flavanone 3-dioxygenase activity
Cross-references: MetaCyc RXN-7775; KEGG R03640
Specific form of: a (2S)-flavan-4-one + 2-oxoglutarate + O2 = a (2R,3R)-dihydroflavonol + succinate + CO2 (RHEA:18621)

Enzymes curated in Swiss-Prot (2 proteins, 1 organisms):
- Crocosmia x crocosmiiflora (Montbretia) (Crocosmia aurea x Crocosmia pottsii): F3H-2, Flavanone 3-dioxygenase F3H2 (A0A4D6Q4T7; physiological direction left-to-right; experimental; PMID:31004005); F3H-1, Flavanone 3-dioxygenase F3H1 (A0A4D6Q9B0; physiological direction left-to-right; experimental; PMID:31004005)

Literature: PMID:29088063, PMID:31004005
